Pathway figure: Leveraging reactivity to gain precise control over macromolecular structures with photocatalysis in reversible-deactivation radical polymerizations
Paper: Leveraging reactivity to gain precise control over macromolecular structures with photocatalysis in reversible-deactivation radical polymerizations. Jared G. Baker, et al. Chem Sci. 2025 Aug 11;16(34). PMC12337773, F2

Caption: (A) General mechanism of reversible addition–fragmentation chain transfer (RAFT) polymerization highlighting mechanistic steps for control. (B) General mechanism of photoinduced electron/energy transfer (PET) RAFT polymerization through the photoinduced energy transfer pathway (PC = photocatalyst). (C) General mechanism of PET-RAFT polymerization through the photoinduced oxidative electron transfer pathway. (D) General mechanism of PET-RAFT polymerization through the photoinduced reductive electron transfer pathway (ED = electron donor)
